Possible Homo sapiens genes, matched automatically to the figure's text: PPARA, PRKAA1, PRKAA2, PRKAB1, PRKAB2, PRKAG1, PRKAG2, PRKAG3, TGFB1, TGFB2, TGFB3, RPS6KB1, RPS6KB2, MTOR, RPTOR, EIF4EBP1

Caption: Targeted metabolic regulation in ADPKD. A highly simplified cartoon of some of the major pathways that relate to the pathogenesis of PKD and that are are affected by some of the compounds discussed in this article. Rosiglitazone treatment activates PPAR-γ, causing heterodimeric binding to retinoid x receptor (RXR) followed by translocation to the nucleus, activating gene transcription of PPAR response element-regulated genes. This in turn leads to a decrease in TGF-β signaling and a subsequent reduction in fibrosis. Rosiglitazone also acts independently of PPAR-γ to inhibit p70S6K activation and ribosomal protein S6 phosphorylation. Treatment with 2DG leads to a reduction in glycolysis by inhibition of phosphoglucoisomerase. Decreased glycolytic activity in turn may cause the activation of AMPK and subsequent inhibition of mTORC1, cell growth and proliferation with an increase in fatty acid oxidation. Metformin activates AMPK that directly represses mTORC1 signaling via phosphorylation. Treatment with BPTES inhibits glutaminase (GLS1) disrupting the breakdown of glutamine to glutamate preventing it from being used in the TCA cycle to produce α-ketoglutarate. Fenofibrate treatment activates PPAR-α to bind to PPAR response elements and increase transcription of genes involved in fatty acid utilization, oxidative phosphorylation and mitochondrial biogenesis. Rapamycin inhibits the ability of mTORC1 to activate the S6-Kinase branch of its downstream pathway but has less effect on the 4E-BP1 branch. In contrast, mTOR kinase inhibitors or mTOR ASOs would affect both downstream branches. Dietary restriction simulates the effects of targeted drug therapies by reducing nutrient intake, leading to reductions in key regulatory pathways. Pointed arrowheads indicate activating effects. Blunt arrowheads indicate inhibitory effects. Dashed arrows indicate indirect or multistep effects.
Paper: Emerging targeted strategies for the treatment of autosomal dominant polycystic kidney disease. Thomas Weimbs, et al. Clin Kidney J. 2018 Dec;11(Suppl 1):i27-i38. PMC6295603, F1
Pathway figure: Targeted metabolic regulation in ADPKD
